Beyond the endoplasmic reticulum: atypical GRP78 in cell viability, signaling and therapeutic targeting
Beyond the endoplasmic reticulum: atypical GRP78 in cell viability, signaling and therapeutic targeting. Min Ni, et al. Biochem J. ;434(2):181-188. PMC3353658, F3

ER stress induces Grp78 transcription, resulting in upregulation of GRP78 and GRP78va, the latter is generated by alternative splicing. In the ER lumen, GRP78, in association with P58IPK and other co-chaperones, enhances protein folding and degradation of misfolded proteins (ERAD). Release of GRP78 from PERK, IRE1 and ATF6 induces the UPR signaling. PERK activation leads to eIF2α phosphorylation and translation attenuation, contributing to cell survival. In the cytosol, GRP78va enforces PERK signaling by inactivation of the cytosolic P58IPK.
